Ligand: (S)-EF-1520
Type: synthetic organic

Targets:
1. BGT1 [SLC6A12] (inhibitor, inhibition, selective; pIC50 3.6-4.5; human)
2. GAT1 [SLC6A1] (inhibitor, inhibition, selective; pIC50 3.6-3.9; human)